EC 1.14.14.158: carotenoid epsilon hydroxylase (BRENDA)
KEGG pathways: Biosynthesis of secondary metabolites; Carotenoid biosynthesis
BRENDA pathways: carotenoid biosynthesis
MetaCyc pathways: lutein biosynthesis

Kim, J.; Cheng, K.; Craft, N.; Hamberger, B.; Douglas, C. Over-expression of Arabidopsis thaliana carotenoid hydroxylases individually and in combination with a beta-carotene ketolase provides insight into in vivo functions (2010), Phytochemistry, 71, 168-178.
Organisms: Arabidopsis thaliana
Substrates and products: alpha-carotene + [reduced NADPH-hemoprotein reductase] + O2 CYP97C1 has alpha-carotene epsilon-ring hydroxylase activity; products: alpha-cryptoxanthin + [oxidized NADPH-hemoprotein reductase] + H2O; zeinoxanthin + [reduced NADPH-hemoprotein reductase] + O2 -> lutein + [oxidized NADPH-hemoprotein reductase] + H2O
Cofactors: heme
Function: malfunction mis-expressing of CYP97C1 impacts carotenoids metabolic flux
Names used: CYP97C1
Organism: ecotype Col-0

Pogson, B.; McDonald, K.A.; Truong, M.; Britton, G.; DellaPenna, D. Arabidopsis carotenoid mutants demonstrate that lutein is not essential for photosynthesis in higher plants (1996), Plant Cell, 8, 1627-1639.
Organisms: Arabidopsis thaliana
Protein: ecotype Columbia
Substrates and products: zeinoxanthin + [reduced NADPH-hemoprotein reductase] + O2 -> lutein + [oxidized NADPH-hemoprotein reductase] + H2O
Cofactors: heme
Source tissue: leaf
Names used: epsilon ring hydroxylase; LUT1

Tian, L.; Musetti, V.; Kim, J.; Magallanes-Lundback, M.; DellaPenna, D. The Arabidopsis LUT1 locus encodes a member of the cytochrome p450 family that is required for carotenoid epsilon-ring hydroxylation activity (2004), Proc. Natl. Acad. Sci. USA, 101, 402-407.
Organisms: Arabidopsis thaliana
Substrates and products: alpha-carotene + [reduced NADPH-hemoprotein reductase] + O2 -> alpha-cryptoxanthin + [oxidized NADPH-hemoprotein reductase] + H2O; zeinoxanthin + [reduced NADPH-hemoprotein reductase] + O2 -> lutein + [oxidized NADPH-hemoprotein reductase] + H2O
Cofactors: heme
Localisation: chloroplast
Names used: CYP97C1; LUT1

Kim, J.; DellaPenna, D. Defining the primary route for lutein synthesis in plants: the role of Arabidopsis carotenoid beta-ring hydroxylase CYP97A3 (2006), Proc. Natl. Acad. Sci. USA, 103, 3474-3479.
Organisms: Arabidopsis thaliana
Substrates and products: CYP97C1 catalyzes hydroxylation of the epsilon-ring of beta,epsilon-carotenoids; zeinoxanthin + [reduced NADPH-hemoprotein reductase] + O2 -> lutein + [oxidized NADPH-hemoprotein reductase] + H2O
Cofactors: heme
Names used: CYP97C1; epsilon-ring hydroxylase; LUT1

Fiore, A.; DallOsto, L.; Cazzaniga, S.; Diretto, G.; Giuliano, G.; Bassi, R. A quadruple mutant of Arabidopsis reveals a beta-carotene hydroxylation activity for LUT1/CYP97C1 and a regulatory role of xanthophylls on determination of the PSI/PSII ratio (2012), BMC Plant Biol., 12, 50.
Organisms: Arabidopsis thaliana
Protein: CYP97C1 (Q6TBX7), CYP97A3 (Q93VK5) (CYP97C1 (Q6TBX7): gene lut1; CYP97A3 (Q93VK5): gene lut5)
Natural substrates and products: alpha-carotene + [reduced NADPH-hemoprotein reductase] + O2 -> lutein + [oxidized NADPH-hemoprotein reductase] + H2O; beta-carotene + reduced cytochrome P-450 + O2 -> zeaxanthin + oxidized cytochrome P-450 + H2O; LUT1/CYP97C1 protein reveals a major beta-carotene hydroxylase activity in vivo when depleted in its preferred substrate alpha-carotene
Cofactors: cytochrome P450; heme
Metals and ions: Fe2+ (a heme-containing cytochrome P450 enzyme)
Function: malfunction (quadruple chy1chy2lut2lut5 mutant lacks lutein and shows a compensatory increase in beta-xanthophylls with respect to the chy1chy2lut5 mutant. Chy1chy2lut2lut5 mutant plants show an even stronger photosensitivity than mutant chy1chy2lut5, a complete lack of qE, the rapidly reversible component of non-photochemical quenching, and a peculiar organization of the pigment binding complexes into thylakoids. The chy1chy2lut2lut5 mutant is depleted in Lhcb subunits and is specifically affected in Photosystem I function, showing a deficiency in PSI-LHCI supercomplexes, phenotype, overview); metabolism (the first step in xanthophyll biosynthesis from alpha- and beta-carotene is the hydroxylation of epsilon- and beta-rings, performed by both non-heme iron oxygenases CHY1 and CHY2, and by P450 cytochromes, LUT1/CYP97C1 and LUT5/CYP97A3. CHY1, CHY2, LUT1/CYP97C1 and LUT5/CYP97A3 are the complete complement of carotene hydroxylases in Arabidopsis thaliana); physiological function (the enzyme is involved in xanthophyll biosynthesis, correlation between xanthophyll levels and the PSI-PSII ratio, xanthophylls are needed for normal level of Photosystem I and LHCII accumulation)
Source tissue: leaf
Variants: construction of the triple chy1chy2lut5 mutant, which is almost completely depleted in beta-xanthophylls. Quadruple chy1chy2lut2lut5 mutant, additionally carrying the lut2 mutation (affecting lycopene epsilon-cyclase) lacks lutein and shows a compensatory increase in beta-xanthophylls with respect to chy1chy2lut5 mutant. Leaf carotenoid contents of wild-type and mutant enzymes, overview
Cloning: genes lut1 and lut5, real-time PCR expression analysis
Names used: CYP97a3; CYP97C1; LUT1; LUT1/CYP97C1; LUT5; LUT5/CYP97A3

Zhou, B.; Deng, Y.S.; Kong, F.Y.; Li, B.; Meng, Q.W. Overexpression of a tomato carotenoid epsilon-hydroxylase gene alleviates sensitivity to chilling stress in transgenic tobacco (2013), Plant Physiol. Biochem., 70, 235-245.
Organisms: Solanum lycopersicum
Protein: mRNA; cv. Zhongshu 4, gene LUT1
Natural substrates and products: zeinoxanthin + [reduced NADPH-hemoprotein reductase] + O2 -> lutein + [oxidized NADPH-hemoprotein reductase] + H2O
Function: metabolism (the enzyme is involved in the biosynthetic pathway of lutein in plants, overview); physiological function (the overexpression of gene LeLUT1 has a key function in alleviating photoinhibition and photooxidation, and decreases the sensitivity of photosynthesis to chilling stress)
Expression: down-regulated (expression of LeLUT1 is downregulated by various abiotic stresses in tomato)
Localisation: chloroplast
Source tissue: leaf (expression of LeLUT1 is the highest in the leaves in tomato); expression pattern in various tomato organs, quantitative expression analysis, overview
Variants: construction of transgenic Nicotiana tabacum plants overexpressing LeLUT1, the transgenic plants have a higher lutein content, which is decreased in cold condition. Under chilling stress, the non-photochemical quenching values are higher in the transgenic plants than in the wild-type plants. Compared with the wild-type plants, the transgenic plants show lower levels of hydrogen peroxide, superoxide radical, relative electrical conductivity, and malondialdehyde content, and relatively higher values of maximal photochemical efficiency of photosystem II, oxidizable P700 of PSI, and net photosynthetic rate. The transgenic seedlings are less suppressed in growth and lose less cotyledon chlorophyll than the wild-type seedlings
Cloning: gene LeLUT1, DNA and amino acid sequence determination and analysis, quantitative RT-PCR expression analysis, expression of gene LeLUT1-GFP fusion protein in chloroplasts of Arabidopsis thaliana mesophyll protoplasts, quantitative real-time PCR expression analysis
Names used: carotenoid epsilon-hydroxylase; carotenoid epsilon-ring hydroxylase

Ma, G.; Zhang, L.; Yungyuen, W.; Tsukamoto, I.; Iijima, N.; Oikawa, M.; Yamawaki, K.; Yahata, M.; Kato, M. Expression and functional analysis of Citrus carotene hydroxylases unravelling the xanthophyll biosynthesis in citrus fruits (2016), BMC Plant Biol., 16, 148 .
Organisms: Citrus unshiu
Protein: A0A1L7NT18
Natural substrates and products: zeinoxanthin + [reduced NADPH-hemoprotein reductase] + O2 -> lutein + [oxidized NADPH-hemoprotein reductase] + H2O
Substrates and products: zeinoxanthin + [reduced NADPH-hemoprotein reductase] + O2 -> lutein + [oxidized NADPH-hemoprotein reductase] + H2O (recombinant enzyme)
Cofactors: cytochrome P450; heme
Function: metabolism (the enzyme is involved in the carotenoid biosynthesis pathway); physiological function (of the four citrus carotene hydroxylases presented in four distinct clusters, CitCYP97C is the one responsible for epsilon-ring hydroxylation in Citrus unshiu, while CitCYP97A and CitCYP97B hydroxylate the alpha- and beta-rings of alpha-carotene, respectively, roles of four carotene hydroxylase genes (CitHYb, CitCYP97A, CitCYP97B, and CitCYP97C) in regulating xanthophylls biosynthesis. Zeaxanthin increases significantly during the ripening process in Citrus fruits, contents of alpha-carotene and lutein increase gradually in the juice sacs during the ripening process, the content of beta-cryptoxanthin, the major carotenoid in Satsuma mandarin, increases significantly during the ripening process in December, overview)
Localisation: chloroplast (as most carotenoids are synthesized and stored in plastids, the location of CitCYP97C, together with the other enzymes involved, i.e. CitHYb, CitCYP97A, and CitCYP97B, within plastid allows them to catalyze the reaction of carotene hydroxylation)
Source tissue: fruit (in flavedo and juice sacs, expression of CitCYP97C increases with two peaks in September and November, respectively); lutein content in the juice sacs during the ripening process is high during November and December, and in the flavedo it is highest in August, while lowest in December, overview
Subunits: x * 61600, about, sequence calculation of CitCYP97C
Cloning: gene CitCYP97C, DNA and amino acid sequence determination and analysis, sequence comparisons, phylogenetic analysis. When CitHYb and CitCYP97C are coexpressed in Escherichia coli strain BL21(DE3) the monohydroxylated zeinoxanthin, which is produced by CitHYb, is further converted to lutein by CitCYP97C, when CitCYP97A and CitCYP97C are coexpressed or CitCYP97B and CitCYP97C are coexpressed, no hydroxylated carotene is detected in the alpha-carotene- and beta-carotene-accumulating Escherichia coli strain BL21(DE3) cells
Purification: partially, isolation of CitCYP79C from fruits
Names used: CitCYP97C

Reddy, C.S.; Lee, S.H.; Yoon, J.S.; Kim, J.K.; Lee, S.W.; Hur, M.; Koo, S.C.; Meilan, J.; Lee, W.M.; Jang, J.K.; Hur, Y.; Park, S.U.; Kim, A.Y.B. Molecular cloning and characterization of carotenoid pathway genes and carotenoid content in Ixeris dentata var. albiflora (2017), Molecules, 22, E1449 .
Organisms: Ixeridium dentatum
Protein: var. albiflora
Natural substrates and products: alpha-carotene + [reduced NADPH-hemoprotein reductase] + O2 -> lutein + [oxidized NADPH-hemoprotein reductase] + H2O
Function: metabolism (the enzyme is involved in the carotenoid biosynthesis pathway, for which 7 crucial genes are responsible, overview); physiological function (alpha-carotene and beta-carotene turns into lutein and zeaxanthin, respectively, by the hydroxylation process, in the presence of epsilon-ring carotene hydroxylase and beta-ring carotene hydroxylase)
Source tissue: flower (low expression level); leaf (about 2.5fold higher expression compared to roots and flowers); root (low expression level)
Subunits: x * 33620, about, sequence calculation
Cloning: gene CHXE, DNA and amino acid sequence determination and analysis, sequence comparisons, phylogenetic analysis, quantitative real-time PCR enzyme expression analysis
Names used: CHXE; epsilon carotene hydroxylase; epsilon-ring carotene hydroxylase; IdCHXE

Chang, S.; Berman, J.; Sheng, Y.; Wang, Y.; Capell, T.; Shi, L.; Ni, X.; Sandmann, G.; Christou, P.; Zhu, C. Cloning and functional characterization of the maize (Zea mays L.) carotenoid epsilon hydroxylase gene (2015), PLoS ONE, 10, e0128758 .
Organisms: Zea mays, Zea mays L. cv B73
Protein: K9J9Z8 (K9J9Z8: cv. B73) [Zea mays]; K9J9Z8 [Zea mays L. cv B73]
Natural substrates and products: zeinoxanthin + [reduced NADPH-hemoprotein reductase] + O2 -> lutein + [oxidized NADPH-hemoprotein reductase] + H2O (maize CYP97C19 is an enzyme with strong zeinoxanthin epsilon-ring hydroxylation activity) [Zea mays, Zea mays L. cv B73]
Cofactors: cytochrome P450 [Zea mays]; heme [Zea mays]
Source tissue: endosperm [Zea mays]; leaf [Zea mays]; rosette leaf [Zea mays]
Subunits: x * 61900, about, sequence calculation of ZmCYP97C19 [Zea mays]
Cloning: expression of CYP97C19 cDNA under the control of the constitutive CaMV 35S promoter in the Arabidopsis thaliana lut1 knockout mutant, which lacks a functional CYP97C1 (LUT1) gene [Zea mays]; gene CYP97C19, cDNA is cloned from leaves, the ZmCYP97C19 gene has nine introns and ten exons, DNA and amino acid sequence determination and analysis, sequence comparisons, genetic structure, overview. Functional recombinant expression under the control of constitutive CaMV 35S promoter in rosettes leaves of the Arabidopsis thaliana lut1 knockout mutant, which lacks a functional CYP97C1 (LUT1) gene. Lutein accumulates to high levels in the rosette leaves of the transgenic lines but not in the untransformed lut1 mutants, carotenoid extraction and quantification from Arabidopsis thaliana lut1-CYP97C1 leaves [Zea mays]
Names used: carotenoid epsilon hydroxylase [Zea mays]; carotenoid epsilon-hydroxylase [Zea mays]; CYP97C [Zea mays]; CYP97C19 [Zea mays]; heme-containing cytochrome P450 carotene epsilon-ring hydroxylase [Zea mays]; LUT1 [Zea mays]

Takemura, M.; Maoka, T.; Misawa, N. Biosynthetic routes of hydroxylated carotenoids (xanthophylls) in Marchantia polymorpha, and production of novel and rare xanthophylls through pathway engineering in Escherichia coli (2015), Planta, 241, 699-710 .
Organisms: Marchantia polymorpha
Protein: A0A0E4B3I0
Substrates and products: zeinoxanthin + [reduced NADPH-hemoprotein reductase] + O2 -> lutein + [oxidized NADPH-hemoprotein reductase] + H2O
Cloning: expression in Escherichia coli
Names used: carotenoid epsilon-ring hydroxylase; zeinoxanthin 3'-hydroxylase